Reaction: (2E,9Z,12Z)-octadecatrienoyl-CoA (MNXM1093487) + FADH2 (MNXM1105762) = FAD (MNXM1364149) + (9Z,12Z)-octadecadienoyl-CoA (MNXM735506)
Not balanced or not checked.
Compounds:
- (2E,9Z,12Z)-octadecatrienoyl-CoA (MNXM1093487; biggM:od2912coa)
- FADH2 (MNXM1105762; chebi:58307), C27H33N9O15P2, charge -2, SMILES CC1=CC2=C(C=C1C)N(C[C@H](O)[C@H](O)[C@H](O)COP(=O)([O-])OP(=O)([O-])OC[C@H]1O[C@@H](N3C=NC4=C3N=CN=C4N)[C@H](O)[C@@H]1O)C1=C(N2)C(=O)NC(=O)N1
- FAD (MNXM1364149; chebi:57692), C27H33N9O15P2, charge 0, SMILES CC1=CC2=C(C=C1C)N(C[C@H](O)[C@H](O)[C@H](O)COP(=O)(O)OP(=O)(O)OC[C@H]1O[C@@H](N3C=NC4=C3N=CN=C4N)[C@H](O)[C@@H]1O)C1=NC(=O)NC(=O)C1=N2
- (9Z,12Z)-octadecadienoyl-CoA (MNXM735506; chebi:57383), C39H62N7O17P3S, charge -4, SMILES CCCCC/C=C\C/C=C\CCCCCCCC(=O)SCCNC(=O)CCNC(=O)[C@H](O)C(C)(C)COP(=O)([O-])OP(=O)([O-])OC[C@H]1O[C@@H](N2C=NC3=C2N=CN=C3N)[C@H](O)[C@@H]1OP(=O)([O-])[O-]

The same reaction in each source database:
- BiGG: Flavin adenine dinucleotide reduced + (2E,9Z,12Z)-octadecatrienoyl-CoA = Flavin adenine dinucleotide oxidized + Linoleic coenzyme A

Names: Acyl-CoA dehydrogenase (18:2(9Z,12Z))

Source identifiers: BiGG ACOADH182_9Z12Z_m
MetaNetX MNXR154349
